MNXR197612: reaction in the MetaNetX namespace

Reaction: UDP + C-glucosyl-2-hydroxyflavanone + H(+) = UDP-alpha-D-glucose + dibenzoylmethane
Mass and charge balanced.
Compounds:
- UDP (MNXM1102128; chebi:58223), C9H11N2O12P2, charge -3, SMILES O=C1C=CN([C@@H]2O[C@H](COP(=O)([O-])OP(=O)([O-])[O-])[C@@H](O)[C@H]2O)C(=O)N1
- C-glucosyl-2-hydroxyflavanone (MNXM1364794; seedM:cpd23517), C21H21O11, charge -1, SMILES O=C(C=C([O-])C1=CC=C(O)C=C1)C1=C(O)C=C(O)C([C@@H]2O[C@H](CO)[C@@H](O)[C@H](O)[C@H]2O)=C1O
- H(+) (MNXM1; mnx:PROTON), H, charge 1, SMILES [H+]
- UDP-alpha-D-glucose (MNXM1364019; chebi:58885), C15H22N2O17P2, charge -2, SMILES O=C1C=CN([C@@H]2O[C@H](COP(=O)([O-])OP(=O)([O-])O[C@H]3O[C@H](CO)[C@@H](O)[C@H](O)[C@H]3O)[C@@H](O)[C@H]2O)C(=O)N1
- dibenzoylmethane (MNXM1364780; seedM:cpd23516), C15H11O6, charge -1, SMILES O=C(C=C([O-])C1=CC=C(O)C=C1)C1=C(O)C=C(O)C=C1O

The same reaction in each source database:
- ModelSEED rxn48164: UDP-glucose + dibenzoylmethane = UDP + C-glucosyl-2-hydroxyflavanone
